An enzyme

Reaction:
- (2S)-3-sulfolactaldehyde + NAD(P)+ + H2O = (2S)-3-sulfolactate + NAD(P)H + H+

Reactions in KEGG:
- (2S)-3-Sulfolactaldehyde + NAD+ + H2O <=> (S)-3-Sulfolactate + NADH + H+ (R11677)
- (2S)-3-Sulfolactaldehyde + NADP+ + H2O <=> (S)-3-Sulfolactate + NADPH + H+ (R11678)

Substrates:
- (2S)-3-sulfolactaldehyde; NAD+; NADP+; H2O

Products:
- (2S)-3-sulfolactate; NADH; NADPH; H+

Pathways:
- Sulfoquinovose metabolism (ec00566)
- Metabolic pathways (ec01100)

This enzyme is 3-sulfolactaldehyde dehydrogenase.
EC 1.2.1.97
Class: Oxidoreductases > Acting on the aldehyde or oxo group of donors > With NAD+ or NADP+ as acceptor
Systematic name: (2S)-3-sulfolactaldehyde:NAD(P)+ oxidoreductase
Also called: SLA dehydrogenase

Comment:
- The enzyme, characterized from the bacterium Pseudomonas putida SQ1, participates in a sulfoquinovose degradation pathway. Also acts on succinate semialdehyde.

Orthologs:
- 3-sulfolactaldehyde dehydrogenase (K28635)

History:
- EC 1.2.1.97 created 2015

References:
- Felux AK et al. Entner-Doudoroff pathway for sulfoquinovose degradation in Pseudomonas putida SQ1. Proc Natl Acad Sci U S A 112:E4298-305 (2015) PMID:26195800
